Anaritide acetate (USAN)
KEGG drug D02935

## Properties
- Formula: C112H175N39O35S3. (C2H4O2)x
- Type: Peptide Modified peptide
- Sequence: Arg Ser Ser Cys Phe Gly Gly Arg Met Asp Arg Ile Gly Ala Gln Ser Gly Leu Gly Cys Asn Ser Phe Arg Tyr (Disulfide bridge: 4-20)

## Efficacy
- Antihypertensive, Diuretic, Vasodilator, Atrial natriuretic peptide receptor agonist

## Targets
- NPR

## Pathways of the targets
- Vascular smooth muscle contraction (hsa04270)

## Classification
- Target-based classification of drugs > Protein kinases > Serine/threonine kinases > Other > NPR

## Cross-references
- CAS: 104595-79-1
- PubChem: 17397092
